PIK 75
Mus musculus, Comparative Toxicogenomics Database, MeSH C549211

Effects on cell and tissue processes:
- PIK 75 results in increased positive regulation of cell death, in Mammary Glands, Animal, Cells, Cultured (PMID 25330770)
